Ficus dubia Latex Extract Induces Cell Cycle Arrest and Apoptosis by Regulating the NFKB Pathway in Inflammatory Human Colorectal Cancer Cell Lines
Ficus dubia Latex Extract Induces Cell Cycle Arrest and Apoptosis by Regulating the NF-κB Pathway in Inflammatory Human Colorectal Cancer Cell Lines. Rentong Hu, et al. Cancers (Basel). 2022 Jun;14(11):2665. PMC9179257, F8

The different anti-proliferative mechanisms of FDLE on HCT-116 and HT-29 human colorectal cancer cell lines in non-inflammatory and inflammatory conditions.

Possible Mus musculus genes, matched automatically to the figure's text: Ccnd1, Cdk4, da
